MNXR171428: reaction in the MetaNetX namespace

Reaction: UDP (MNXM1102128) + H(+) (MNXM1) + alpha-D-Gal-(1->4)-beta-D-Gal-(1<->1')-Cer (MNXM743105) = UDP-alpha-D-galactose (MNXM1104754) + a beta-D-Gal-(1<->1')-ceramide (MNXM743104)
Mass and charge balanced.

The same reaction in each source database:
- Rhea 60044: a beta-D-Gal-(1<->1')-ceramide + UDP-alpha-D-galactose = alpha-D-Gal-(1->4)-beta-D-Gal-(1<->1')-Cer + UDP + H(+)
